A human disease entry

Genes:
EBF3 (EBF transcription factor 3)

The disease described above: Hypotonia, ataxia, and delayed development syndrome
KEGG disease H02378
Category: Congenital malformation

Hypotonia, ataxia, and delayed development syndrome (HADDS) is a complex neurodevelopmental syndrome, characterized by intellectual disability, speech delay, ataxia, and facial dysmorphism. It has been reported that de novo mutations in EBF3 cause HADDS. EBF3 belongs to the early B cell factor (EBF) family (also known as Olf, COE, or O/E) and is a transcription factor involved in neuronal differentiation and maturation.

Classification:
Human diseases in ICD-11 classification > 20 Developmental anomalies > LD90  Conditions with disorders of intellectual development as a relevant clinical feature

Cross-references:
ICD-11: LD90.Y
OMIM: 617330

References:
Chao HT et al. A Syndromic Neurodevelopmental Disorder Caused by De Novo Variants in EBF3. Am J Hum Genet 100:128-137 (2017) doi:10.1016/j.ajhg.2016.11.018
Harms FL et al. Mutations in EBF3 Disturb Transcriptional Profiles and Cause Intellectual Disability, Ataxia, and Facial Dysmorphism. Am J Hum Genet 100:117-127 (2017) doi:10.1016/j.ajhg.2016.11.012
Sleven H et al. De Novo Mutations in EBF3 Cause a Neurodevelopmental Syndrome. Am J Hum Genet 100:138-150 (2017) doi:10.1016/j.ajhg.2016.11.020
